Organism: Homo sapiens

Regulation collected from pathway and interaction resources:
- MET (Hepatocyte growth factor receptor) acts on [this gene product] [HPRD, PhosphoPoint; PMID 15546961]
- Signalling regulators without a cited paper, each acts on [this gene product]: MAP3K3 [PhosphoPoint]
- MYC (Myc proto-oncogene protein) induces transcription of [this gene product] [DoRothEA-A, HTRI, HTRIdb, RegNetwork, TRED, DoRothEA confidence A; PMID 12747840]
- Transcription factors without a cited paper, each regulates transcription of [this gene product]: E2F1 [ENCODE-proximal, PAZAR, RegNetwork, TRED, DoRothEA confidence A]
- Binding partners, no direction known: APP [HINT, InnateDB; PMID 21244100, 21832049]; DYRK1B [Lit-BM-17, SPIKE; PMID 11980910, 17145710]; HNF1A [HINT, IntAct, SPIKE; PMID 11980910, 17353931, 33961781, 17145710]

Intercellular roles and location: intracellular

Target: PCBD2
Identifier: Q9H0N5
Protein name: Pterin-4-alpha-carbinolamine dehydratase 2